SYMPK: pathway-derived functional interactions
Reactome functional interaction network. Organism: Homo sapiens.

- SYMPK is acted on by [activation] AAAS, NDC1, NUP107, NUP133, NUP153, NUP155, NUP160, NUP188, NUP205, NUP210, NUP214, NUP35, NUP37, NUP42, NUP43, NUP50, NUP54, NUP58, NUP62, NUP85, NUP88, NUP93, NUP98, POM121, POM121C, RAE1, RANBP2, SEC13, SEH1L, TPR.
- SYMPK is acted on by [catalysis, same complex, shared input] CLP1, CPSF6, CPSF7, NUDT21, PCF11.
- SYMPK is functionally linked, without direction, to [same complex, shared input] ALYREF, CHTOP, CSTF1, CSTF2, CSTF2T, CSTF3, DDX39A, DDX39B, NCBP1, NCBP2, PABPN1, PAPOLA, POLDIP3, SARNP, THOC1, THOC2, THOC3, THOC5, THOC6, THOC7, ZC3H11A.
- SYMPK is functionally linked, without direction, to [same complex] AQR, BCAS2, BUD31, CASC3, CCAR1, CD2BP2, CDC40, CDC5L, CHERP, CPSF1, CPSF2, CPSF3, CPSF4, CRNKL1, CTNNBL1, CWC15, CWC22, CWC25, CWC27, DDX23, DDX42, DDX46, DDX5, DHX15, DHX16, DHX38, DHX9, DNAJC8, EFTUD2, EIF4A3, ELAVL1, ELAVL2, FIP1L1, FUS, GPKOW, GTF2F1, GTF2F2, HNRNPA0, HNRNPA1, HNRNPA2B1, HNRNPA3, HNRNPC, HNRNPD, HNRNPF, HNRNPH1, HNRNPH2, HNRNPK, HNRNPL, HNRNPM, HNRNPR, HNRNPU, HNRNPUL1, HSPA8, ISY1, MAGOH, MAGOHB, PCBP1, PCBP2, PHF5A, PLRG1, POLR2A, POLR2B, POLR2C, POLR2D, POLR2E, POLR2F, POLR2G, POLR2H, POLR2I, POLR2J, POLR2K, POLR2L, PPIE, PPIL1, PQBP1, PRCC, PRPF19, PRPF6, PRPF8, PTBP1, PUF60, RBM17, RBM22, RBM5, RBM8A, RBMX, RNPS1, SF3A1, SF3A2, SF3A3, SF3B1, SF3B2, SF3B3, SF3B4, SF3B5, SF3B6, SLU7, SMNDC1, SNRNP200, SNRNP40, SNRPA1, SNRPB, SNRPB2, SNRPD1, SNRPD2, SNRPD3, SNRPE, SNRPF, SNRPG, SNRPN, SNW1, SRRM1, SRRM2, SRRT, SRSF1, SRSF11, SRSF2, SRSF3, SRSF4, SRSF5, SRSF6, SRSF7, SRSF9, SUGP1, TXNL4A, U2AF1, U2AF1L4, U2AF2, U2SURP, UPF3B, WBP11, WDR33, XAB2, YBX1.
- SYMPK is functionally linked, without direction, to [shared input] NXF1.